enviPath rule bt0210-3411: Sulfoaromatic > Aromatic alcohol

SMIRKS Representation
[#6;a:2]S([#8-])(=O)=O>>[#6;a:2]-[#8]([H])
Reactant SMARTS
[#6;a:2]S([#8-])(=O)=O
Reactant Filter SMARTS
Product SMARTS
[#6;a:2]-[#8]([H])
Product Filter SMARTS
Included in Composite Rules
bt0210
Scenarios
Reactions
Eawag BBD reaction r0296 Eawag BBD reaction r0326 Eawag BBD reaction r1079 Eawag BBD reaction r1290
Pathways
2-Mercaptobenzothiazole Branched Chain Dodecylbenzene Sulfonate Naphthalenesulfonate Family Toluene-4-sulfonate
